Curated lipid reactions of one Arabidopsis thaliana enzyme (SwissLipids):

1. phytol + CTP => H+ + CDP + phytyl phosphate (RHEA:38056)

The entry described above is VTE5 (Phytol kinase 1, chloroplastic, Q9LZ76), Arabidopsis thaliana.